# References for The Lysosomal Cystine Transporter (LCT) Family (TC 2.A.43)

Bieszke, J.A., E.L. Brauir, L.E. Bean, S. Kang, D.O. Natvig, and K.A. Borkovich. (1999). The nop-1 gene of Neurospora crassa encodes a seven transmembrane helix retinal-binding protein homologous to aracheal rhodopsins. Evolution 96: 8034-8039.
Browning, A.C., G.S. Figueiredo, O. Baylis, E. Montgomery, C. Beesley, E. Molinari, F.C. Figueiredo, and J.A. Sayer. (2019). A case of ocular cystinosis associated with two potentially severe CTNS mutations. Ophthalmic Genet 40: 157-160.
Chkioua, L., Y. Amri, C. Saheli, W. Mili, S. Mabrouk, I. Chabchoub, H. Boudabous, W.B. Azzouz, H.B. Turkia, S. Ferchichi, N. Tebib, T. Massoud, M. Ghorbel, and S. Laradi. (2022). Molecular characterization of CTNS mutations in Tunisian patients with ocular cystinosis. Diagn Pathol 17: 44.
Ferrada, E. and G. Superti-Furga. (2022). A structure and evolutionary-based classification of solute carriers. iScience 25: 105096.
Gao, X.D., J. Wang, S. Keppler-Ross, and N. Dean. (2005). ERS1 encodes a functional homologue of the human lysosomal cystine transporter. FEBS J. 272: 2497-2511.
Graul, R.C. and W. Sadee. (1997). Evolutionary relationships among proteins by an iterative neighborhood cluster analysis (INCA). Alignment of bacteriorhodopsin with the yeast sequence YRO2. Pharm. Res. 11: 1533-1541.
Hardwick, K.G. and H.R.B. Pelham. (1990). ERS1 a seven transmembrane domain protein from Saccharomyces cerevisiae. Nucleic Acids Res. 18: 2177.
Jézégou, A., E. Llinares, C. Anne, S. Kieffer-Jaquinod, S. O'Regan, J. Aupetit, A. Chabli, C. Sagné, C. Debacker, B. Chadefaux-Vekemans, A. Journet, B. André, and B. Gasnier. (2012). Heptahelical protein PQLC2 is a lysosomal cationic amino acid exporter underlying the action of cysteamine in cystinosis therapy. Proc. Natl. Acad. Sci. USA 109: E3434-3443.
Kalatzis, V., S. Cherqui, C. Antignac, and B. Gasnier. (2001). Cystinosin, the protein defective in cystinosis, is a H(+)-driven lysosomal cystine transporter. EMBO J. 20: 5940-5949.
Kang, H. and C.J. Lee. (2024). Transmembrane proteins with unknown function (TMEMs) as ion channels: electrophysiological properties, structure, and pathophysiological roles. Exp Mol Med 56: 850-860.
Khare, V., J.C. Farre, C. Rocca, M.A. Kbaich, C. Tang, X. Ma, K. Beiderman, I. Mathur, R.A. Badell-Grau, A. Sivakumar, R. Chen, S.D. Catz, and S. Cherqui. (2025). Cystinosin is involved in Na/H Exchanger 3 trafficking in the proximal tubular cells: new insights in the renal Fanconi syndrome in cystinosis. bioRxiv.
Li, T., D. Hu, and Y. Gong. (2021). Identification of potential lncRNAs and co-expressed mRNAs in gestational diabetes mellitus by RNA sequencing. J Matern Fetal Neonatal Med 1-15. [Epub: Ahead of Print]
Liu, B., H. Du, R. Rutkowski, A. Gartner, and X. Wang. (2012). LAAT-1 is the lysosomal lysine/arginine transporter that maintains amino acid homeostasis. Science 337: 351-354.
Löbel, M., S.P. Salphati, K. El Omari, A. Wagner, S.J. Tucker, J.L. Parker, and S. Newstead. (2022). Structural basis for proton coupled cystine transport by cystinosin. Nat Commun 13: 4845.
Medaer, L., D. David, M. Smits, E. Levtchenko, M. Sampaolesi, and R. Gijsbers. (2024). Residual Cystine Transport Activity for Specific Infantile and Juvenile Mutations in a PTEC-Based Addback Model. Cells 13:.
Ruivo, R., G.C. Bellenchi, X. Chen, G. Zifarelli, C. Sagné, C. Debacker, M. Pusch, S. Supplisson, and B. Gasnier. (2012). Mechanism of proton/substrate coupling in the heptahelical lysosomal transporter cystinosin. Proc. Natl. Acad. Sci. USA 109: E210-217.
Smith, M.L., A.A. Greene, R. Potashnik, S.A. Mendoza, and J.A. Schneider. (1987). Lysosomal cystine transport. J. Biol. Chem. 262: 1244-1253.
Sur, S., M. Kerwin, S. Pineda, P. Sansanwal, T.K. Sigdel, M. Sirota, and M.M. Sarwal. (2025). Novel mechanism for tubular injury in nephropathic cystinosis. Elife 13:.
Taranta, A., M.A. Elmonem, F. Bellomo, E. De Leo, S. Boenzi, M.J. Janssen, A. Jamalpoor, S. Cairoli, A. Pastore, C. De Stefanis, M. Colucci, L.R. Rega, I. Giovannoni, P. Francalanci, L.P. van den Heuvel, C. Dionisi-Vici, B.M. Goffredo, R. Masereeuw, E. Levtchenko, and F. Emma. (2021). Benefits and Toxicity of Disulfiram in Preclinical Models of Nephropathic Cystinosis. Cells 10:.
Taub, M.L., J.E. Springate, and F. Cutuli. (2011). Reduced phosphate transport in the renal proximal tubule cells in cystinosis is due to decreased expression of transporters rather than an energy defect. Biochem. Biophys. Res. Commun. 407: 355-359.
Thoene, J., R. Lemons, Y. Anikster, J. Mullet, K. Paelicke, C. Lucero, W. Gahl, J. Schneider, S.G. Shu, and T. Campbell. (1999). Mutations of CTNS causing intermediate cystinosis. Mol. Genet. Metabol. 67: 283-293.
Thoene, J.G., M.A. DelMonte, and J. Mullet. (2020). Microvesicle delivery of a lysosomal transport protein to ex vivo rabbit cornea. Mol Genet Metab Rep 23: 100587.
Tian, J., L. Sun, L. Wan, H. Zou, J. Chen, and F. Liu. (2023). TMEM44 as a Novel Prognostic Marker for Kidney Renal Clear Cell Carcinoma is Associated with Tumor Invasion, Migration and Immune Infiltration. Biochem Genet. [Epub: Ahead of Print]
Wang, C., K. Xu, F. Deng, Y. Liu, J. Huang, R. Wang, and X. Guan. (2021). A six-gene signature related with tumor mutation burden for predicting lymph node metastasis in breast cancer. Transl Cancer Res 10: 2229-2246.
Ware, F.E. and M.A. Lehrman. (1996). Expression cloning of a novel suppressor of the Lec15 and Lec35 glycosylation mutations of Chinese hamster ovary cells. J. Biol. Chem. 271: 13935-13938.
Ware, F.E. and M.A. Lehrman. (1998). Expression cloning of a novel suppressor of the Lec15 and Lec35 glycosylation mutations of Chinese hamster ovary cells. J. Biol. Chem. 273: 13366.
Yamamoto, T., K. Fujimura-Kamada, E. Shioji, R. Suzuki, and K. Tanaka. (2017). Cfs1p, a Novel Membrane Protein in the PQ-Loop Family, Is Involved in Phospholipid Flippase Functions in Yeast. G3 (Bethesda) 7: 179-192.
Zhai, Y., W.H.M. Heijne, D.W. Smith, and M.H. Saier, Jr. (2001). Homologues of archaeal rhodopsins in plants, animals and fungi: structural and functional predications for a putative fungal chaperone protein. Biochim. Biophys. Acta 1511: 206-223.
Zhang, Q. and Y. Ye. (2021). Chaperoning transmembrane helices in the lipid bilayer. J. Cell Biol. 220:.